One subsystem of Published model iRS1563, a genome-scale metabolic model of Zea mays: 1 reaction and 1 gene.
The model file names no subsystems; reactions are grouped by the subsystem or pathway that their identifiers have in BiGG, VMH, KEGG or MetaCyc, so a group may be only a fragment of its pathway.

1. superoxide:superoxide oxidoreductase
   2 H+ + 2 O2.- ⇌ Oxygen + H2O2  (cytoplasm)
   Genes: LOC100127010 or LOC100127010

Subsystem: superoxide radicals degradation